Transport, Extracellular in Homo sapiens (part 1 of 3)
Subsystem of RECON1, a genome-scale metabolic model of Homo sapiens. It holds 511 reactions and 194 genes.

- 2 Hydroxybutyrate [extracellular space] + H+ [extracellular space] ⇌ 2 Hydroxybutyrate [cytosol] + H+ [cytosol]. 2 hydroxybutyrate cotransport with proton, encoded by SLC16A1 or SLC16A7 or SLC16A3.
- 2-Methylcitrate [cytosol] ⇌ 2-Methylcitrate [extracellular space]. 2-methylcitrate transport via diffusion, no gene assigned.
- 3,4-Dihydroxyphenylethyleneglycol [cytosol] ⇌ 3,4-Dihydroxyphenylethyleneglycol [extracellular space]. 3,4-Dihydroxyphenylethyleneglycol transport (diffusion), no gene assigned.
- 3,4-Dihydroxy-L-phenylalanine [extracellular space] ⇌ 3,4-Dihydroxy-L-phenylalanine [cytosol]. 3,4-Dihydroxy-L-phenylalanine transport, encoded by SLC16A10.
- L-3-Amino-isobutanoate [cytosol] → L-3-Amino-isobutanoate [extracellular space]. 3-amino-isobutyrate transport, no gene assigned.
- 4hdebrisoquine c [extracellular space] ⇌ 4hdebrisoquine c [cytosol]. Xenobiotic transport, no gene assigned.
- 5alpha-Dihydrotestosterone sulfate [cytosol] ⇌ 5alpha-Dihydrotestosterone sulfate [extracellular space]. Sulfonated testosterone transport, no gene assigned.
- 5alpha-Dihydrotestosterone [extracellular space] ⇌ 5alpha-Dihydrotestosterone [cytosol]. 5 alpha dihydrotesterone transport, no gene assigned.
- Deoxyadenosine [extracellular space] ⇌ Deoxyadenosine [cytosol]. Deoxyadenosine transport via diffusion, no gene assigned.
- 4mtolbutamide c [extracellular space] ⇌ 4mtolbutamide c [cytosol]. Xenobiotic transport, no gene assigned.
- 4-Nitrophenyl sulfate [extracellular space] ⇌ 4-Nitrophenyl sulfate [cytosol]. Xenobiotic transport, no gene assigned.
- 4-Nitrophenol [extracellular space] ⇌ 4-Nitrophenol [cytosol]. Xenobiotic transport, no gene assigned.
- 4-Pyridoxate [cytosol] + ATP [cytosol] + H2O [cytosol] → 4-Pyridoxate [extracellular space] + ADP [cytosol] + H+ [cytosol] + Phosphate [cytosol]. 4-Pyridoxal secretion, no gene assigned.
- 5alpha-Dihydrotestosterone glucuronide [cytosol] + ATP [cytosol] + H2O [cytosol] → 5alpha-Dihydrotestosterone glucuronide [extracellular space] + ADP [cytosol] + H+ [cytosol] + Phosphate [cytosol]. Glucuronidated compound transport, encoded by ABCC1.
- 5homeprazole c [extracellular space] ⇌ 5homeprazole c [cytosol]. Xenobiotic transport, no gene assigned.
- D-Alanine [extracellular space] + H+ [extracellular space] ⇌ D-Alanine [cytosol] + H+ [cytosol]. D-alanine transport via proton symport, encoded by SLC36A1.
- D-Alanine [extracellular space] + L-Glutamine [cytosol] ⇌ D-Alanine [cytosol] + L-Glutamine [extracellular space]. L-alanine/glutamine reversible exchange, encoded by SLC3A2 and SLC7A10.
- D-Alanine [extracellular space] + Glycine [cytosol] ⇌ D-Alanine [cytosol] + Glycine [extracellular space]. D-alanine/glycine reversible exchange, encoded by SLC7A10 and SLC3A2.
- L-Alanine [extracellular space] + Glycine [cytosol] ⇌ L-Alanine [cytosol] + Glycine [extracellular space]. L-alanine/glycine reversible exchange, encoded by SLC7A10 and SLC3A2.
- L-Alanine [extracellular space] + L-Glutamine [cytosol] ⇌ L-Alanine [cytosol] + L-Glutamine [extracellular space]. L-alanine/glutamine reversible exchange, encoded by SLC7A10 and SLC3A2.
- L-Alanine [extracellular space] + H+ [extracellular space] ⇌ L-Alanine [cytosol] + H+ [cytosol]. L alanine reversible transport via proton symport, encoded by SLC36A1.
- L-Alanine [extracellular space] + H+ [cytosol] + 2 Sodium [extracellular space] ⇌ L-Alanine [cytosol] + H+ [extracellular space] + 2 Sodium [cytosol]. Alanine transport (Na, H coupled), encoded by SLC38A5 or SLC38A3.
- L-Alanine [cytosol] + L-Cysteine [extracellular space] + Sodium [extracellular space] → L-Alanine [extracellular space] + L-Cysteine [cytosol] + Sodium [cytosol]. L-alanine/L-cysteine Na-dependent exchange (Cys-L in), encoded by SLC1A4 or SLC1A5.
- L-Alanine [extracellular space] + L-Asparagine [cytosol] + Sodium [extracellular space] → L-Alanine [cytosol] + L-Asparagine [extracellular space] + Sodium [cytosol]. L-alanine/L-asparagine Na-dependent exchange (Ala-L in), encoded by SLC1A5.
- L-Alanine [cytosol] + L-Asparagine [extracellular space] + Sodium [extracellular space] → L-Alanine [extracellular space] + L-Asparagine [cytosol] + Sodium [cytosol]. L-alanine/L-asparagine Na-dependent exchange (Asn-L in), encoded by SLC1A5.
- L-Alanine [extracellular space] + L-Cysteine [cytosol] + Sodium [extracellular space] → L-Alanine [cytosol] + L-Cysteine [extracellular space] + Sodium [cytosol]. L-alanine/L-cysteine Na-dependent exchange (Ala-L in), encoded by SLC1A5 or SLC1A4.
- L-Alanine [cytosol] + L-Glutamine [extracellular space] + Sodium [extracellular space] → L-Alanine [extracellular space] + L-Glutamine [cytosol] + Sodium [cytosol]. L-alanine/L-glutamine Na-dependent exchange (Gln-L in), encoded by SLC1A5.
- L-Alanine [extracellular space] + L-Glutamine [cytosol] + Sodium [extracellular space] → L-Alanine [cytosol] + L-Glutamine [extracellular space] + Sodium [cytosol]. L-alanine/L-glutamine Na-dependent exchange (Ala-L in), encoded by SLC1A5.
- L-Alanine [cytosol] + Sodium [extracellular space] + L-Serine [extracellular space] → L-Alanine [extracellular space] + Sodium [cytosol] + L-Serine [cytosol]. L-alanine/L-serine Na-dependent exchange (Ser-L in), encoded by SLC1A5 or SLC1A4.
- L-Alanine [extracellular space] + Sodium [extracellular space] + L-Serine [cytosol] → L-Alanine [cytosol] + Sodium [cytosol] + L-Serine [extracellular space]. L-alanine/L-serine Na-dependent exchange (Ala-L in), encoded by SLC1A4 or SLC1A5.
- L-Alanine [cytosol] + Sodium [extracellular space] + L-Threonine [extracellular space] → L-Alanine [extracellular space] + Sodium [cytosol] + L-Threonine [cytosol]. L-alanine/L-threonine Na-dependent exchange (Thr-L in), encoded by SLC1A4 or SLC1A5.
- L-Alanine [extracellular space] + Sodium [extracellular space] + L-Threonine [cytosol] → L-Alanine [cytosol] + Sodium [cytosol] + L-Threonine [extracellular space]. L-alanine/L-threonine Na-dependent exchange (Ala-L in), encoded by SLC1A4 or SLC1A5.
- L-Asparagine [cytosol] + Sodium [extracellular space] + L-Threonine [extracellular space] → L-Asparagine [extracellular space] + Sodium [cytosol] + L-Threonine [cytosol]. L-threonine/L-asparagine Na-dependent exchange (Thr-L in), encoded by SLC1A5.
- L-Asparagine [extracellular space] + L-Cysteine [cytosol] + Sodium [extracellular space] → L-Asparagine [cytosol] + L-Cysteine [extracellular space] + Sodium [cytosol]. L-cysteine/L-asparagine Na-dependent exchange (Asn-L in), encoded by SLC1A5.
- L-Asparagine [cytosol] + L-Cysteine [extracellular space] + Sodium [extracellular space] → L-Asparagine [extracellular space] + L-Cysteine [cytosol] + Sodium [cytosol]. L-cysteine/L-asparagine Na-dependent exchange (Cys-L in), encoded by SLC1A5.
- L-Asparagine [extracellular space] + L-Glutamine [cytosol] + Sodium [extracellular space] → L-Asparagine [cytosol] + L-Glutamine [extracellular space] + Sodium [cytosol]. L-glutamine/L-asparagine Na-dependent exchange (Asn-L in), encoded by SLC1A5.
- L-Asparagine [extracellular space] + H+ [cytosol] + 2 Sodium [extracellular space] ⇌ L-Asparagine [cytosol] + H+ [extracellular space] + 2 Sodium [cytosol]. Asparagine transport (Na, H coupled), encoded by SLC38A3 or SLC38A5.
- L-Asparagine [cytosol] + L-Glutamine [extracellular space] + Sodium [extracellular space] → L-Asparagine [extracellular space] + L-Glutamine [cytosol] + Sodium [cytosol]. L-glutamine/L-asparagine Na-dependent exchange (Gln-L in), encoded by SLC1A5.
- L-Asparagine [extracellular space] + Sodium [extracellular space] + L-Serine [cytosol] → L-Asparagine [cytosol] + Sodium [cytosol] + L-Serine [extracellular space]. L-serine/L-asparagine Na-dependent exchange (Asn-L in), encoded by SLC1A5.
- L-Asparagine [cytosol] + Sodium [extracellular space] + L-Serine [extracellular space] → L-Asparagine [extracellular space] + Sodium [cytosol] + L-Serine [cytosol]. L-serine/L-asparagine Na-dependent exchange (Ser-L in), encoded by SLC1A5.
- L-Asparagine [extracellular space] + Sodium [extracellular space] + L-Threonine [cytosol] → L-Asparagine [cytosol] + Sodium [cytosol] + L-Threonine [extracellular space]. L-threonine/L-asparagine Na-dependent exchange (Asn-L in), encoded by SLC1A5.
- L-Cysteine [cytosol] + Sodium [extracellular space] + L-Threonine [extracellular space] → L-Cysteine [extracellular space] + Sodium [cytosol] + L-Threonine [cytosol]. L-cysteine/L-threonine Na-dependent exchange (Thr-L in), encoded by SLC1A4 or SLC1A5.
- L-Cysteine [extracellular space] + L-Glutamine [cytosol] + Sodium [extracellular space] → L-Cysteine [cytosol] + L-Glutamine [extracellular space] + Sodium [cytosol]. L-cysteine/L-glutamine Na-dependent exchange (Cys-L in), encoded by SLC1A5.
- L-Cysteine [extracellular space] + L-Glutamine [cytosol] ⇌ L-Cysteine [cytosol] + L-Glutamine [extracellular space]. L-cysteine/L-glutamine reversible exchanger, encoded by SLC3A2 and SLC7A10.
- L-Cysteine [cytosol] + Glycine [extracellular space] → L-Cysteine [extracellular space] + Glycine [cytosol]. L-cysteine/glycine exchanger, encoded by (SLC7A8 and SLC3A2) or (SLC7A8 and SLC3A2).
- L-Cysteine [cytosol] + Glycine [extracellular space] ⇌ L-Cysteine [extracellular space] + Glycine [cytosol]. L-cysteine/glycine exchanger, encoded by SLC3A2 and SLC7A10.
- L-Cysteine [extracellular space] + Sodium [extracellular space] + L-Serine [cytosol] → L-Cysteine [cytosol] + Sodium [cytosol] + L-Serine [extracellular space]. L-serine/L-cysteine Na-dependent exchange (Cys-L in), encoded by SLC1A5 or SLC1A4.
- L-Cysteine [extracellular space] ⇌ L-Cysteine [cytosol]. L-cysteine transport via diffusion (extracellular to cytosol), encoded by SLC43A2.
- L-Cysteine [cytosol] + L-Glutamine [extracellular space] + Sodium [extracellular space] → L-Cysteine [extracellular space] + L-Glutamine [cytosol] + Sodium [cytosol]. L-cysteine/L-glutamine Na-dependent exchange (Gln-L in), encoded by SLC1A5.
- L-Cysteine [extracellular space] + Sodium [extracellular space] + L-Threonine [cytosol] → L-Cysteine [cytosol] + Sodium [cytosol] + L-Threonine [extracellular space]. L-cysteine/L-threonine Na-dependent exchange (Cys-L in), encoded by SLC1A5 or SLC1A4.
- L-Cysteine [cytosol] + Sodium [extracellular space] + L-Serine [extracellular space] → L-Cysteine [extracellular space] + Sodium [cytosol] + L-Serine [cytosol]. L-serine/L-cysteine Na-dependent exchange (Ser-L in), encoded by SLC1A4 or SLC1A5.
- L-Cysteine [extracellular space] + Sodium [extracellular space] → L-Cysteine [cytosol] + Sodium [cytosol]. L-cysteine reversible transport via sodium symport, encoded by SLC6A14.
- L Cystine [extracellular space] + L-Serine [cytosol] → L Cystine [cytosol] + L-Serine [extracellular space]. L-cystine/glycine exchanger (cystine in), encoded by SLC7A9 and SLC3A1.
- L-Glutamine [cytosol] + Sodium [extracellular space] + L-Serine [extracellular space] → L-Glutamine [extracellular space] + Sodium [cytosol] + L-Serine [cytosol]. L-serine/L-glutamine Na-dependent exchange (Ser-L in), encoded by SLC1A5.
- L-Glutamine [extracellular space] + Sodium [extracellular space] + L-Serine [cytosol] → L-Glutamine [cytosol] + Sodium [cytosol] + L-Serine [extracellular space]. L-serine/L-glutamine Na-dependent exchange (Gln-L in), encoded by SLC1A5.
- L-Glutamine [extracellular space] + H+ [cytosol] + 2 Sodium [extracellular space] ⇌ L-Glutamine [cytosol] + H+ [extracellular space] + 2 Sodium [cytosol]. Glutamine transport (Na, H coupled), encoded by SLC38A3 or SLC38A5.
- L-Glutamine [cytosol] + D-Serine [extracellular space] ⇌ L-Glutamine [extracellular space] + D-Serine [cytosol]. D-Serine/Glutamine reversible exchange, encoded by SLC3A2 and SLC7A10.
- L-Glutamine [extracellular space] + Sodium [extracellular space] + L-Threonine [cytosol] → L-Glutamine [cytosol] + Sodium [cytosol] + L-Threonine [extracellular space]. L-threonine/L-glutamine Na-dependent exchange (Gln-L in), encoded by SLC1A5.
- L-Glutamine [cytosol] + L-Serine [extracellular space] ⇌ L-Glutamine [extracellular space] + L-Serine [cytosol]. L-Serine/Glutamine reversible exchange, encoded by SLC7A10 and SLC3A2.
- L-Glutamine [extracellular space] + Sodium [extracellular space] → L-Glutamine [cytosol] + Sodium [cytosol]. L-glutamine reversible transport via sodium symport, encoded by SLC38A2 or SLC38A1 or SLC6A14 or SLC38A4.
- L-Glutamine [cytosol] + Sodium [extracellular space] + L-Threonine [extracellular space] → L-Glutamine [extracellular space] + Sodium [cytosol] + L-Threonine [cytosol]. L-threonine/L-glutamine Na-dependent exchange (Thr-L in), encoded by SLC1A5.
- L-Glutamine [cytosol] + L-Threonine [extracellular space] ⇌ L-Glutamine [extracellular space] + L-Threonine [cytosol]. L-threonine/glycine reversible exchange, encoded by SLC3A2 and SLC7A10.
- Sodium [extracellular space] + L-Serine [extracellular space] + L-Threonine [cytosol] → Sodium [cytosol] + L-Serine [cytosol] + L-Threonine [extracellular space]. L-serine/L-threonine Na-dependent exchange (Ser-L in), encoded by SLC1A5 or SLC1A4.
- Glycine [cytosol] + L-Serine [extracellular space] ⇌ Glycine [extracellular space] + L-Serine [cytosol]. L-Serine/Glycine reversible exchange, encoded by SLC7A10 and SLC3A2.
- Chloride [extracellular space] + Glycine [extracellular space] + 2 Sodium [extracellular space] ⇌ Chloride [cytosol] + Glycine [cytosol] + 2 Sodium [cytosol]. GLYt7 LPAREN 211 RPAREN r, encoded by SLC6A9 or SLC6A9.
- Chloride [extracellular space] + Glycine [extracellular space] + 3 Sodium [extracellular space] ⇌ Chloride [cytosol] + Glycine [cytosol] + 3 Sodium [cytosol]. GLYt7 LPAREN 311 RPAREN r, encoded by SLC6A5.
- Chloride [cytosol] + Bicarbonate [extracellular space] ⇌ Chloride [extracellular space] + Bicarbonate [cytosol]. Bicarbonate transport (Cl-/HCO3- exchange), encoded by SLC4A9 or SLC4A3 or SLC4A1 or SLC4A2 or SLC4A3.
- Chloride [extracellular space] + 2 Formate [cytosol] → Chloride [cytosol] + 2 Formate [extracellular space]. Chloride transport via formate countertransport, encoded by SLC26A4.
- Chloride [extracellular space] + Ammonium [extracellular space] ⇌ Chloride [cytosol] + Ammonium [cytosol]. K+-Cl- cotransporter (NH4+), encoded by SLC12A4 or SLC12A6 or SLC12A7.
- Chloride [extracellular space] + Potassium [extracellular space] ⇌ Chloride [cytosol] + Potassium [cytosol]. K+-Cl- cotransport, encoded by SLC12A6 or SLC12A7 or SLC12A5 or SLC12A4.
- Chloride [cytosol] + H+ [cytosol] + Bicarbonate [extracellular space] + Sodium [extracellular space] ⇌ Chloride [extracellular space] + H+ [extracellular space] + Bicarbonate [cytosol] + Sodium [cytosol]. Bicarbonate transport (HCl/NaHCO3 exchange), encoded by SLC4A10 or SLC4A8.
- 2 Chloride [extracellular space] + Formate [cytosol] → 2 Chloride [cytosol] + Formate [extracellular space]. Chloride transport via formate countertransport (2:1), encoded by SLC26A6 or SLC26A6 or SLC26A6.
- 2 Chloride [extracellular space] + Sodium [extracellular space] + Ammonium [extracellular space] ⇌ 2 Chloride [cytosol] + Sodium [cytosol] + Ammonium [cytosol]. Na+-K+-Cl- cotransport (NH4+), encoded by SLC12A1 or SLC12A2.
- 2 Chloride [extracellular space] + Potassium [extracellular space] + Sodium [extracellular space] ⇌ 2 Chloride [cytosol] + Potassium [cytosol] + Sodium [cytosol]. Na+-K+-Cl- cotransport, encoded by SLC12A1 or SLC12A2.
- Chloride [cytosol] + 2 Sulfate [extracellular space] → Chloride [extracellular space] + 2 Sulfate [cytosol]. Sulfate transport via chloride countertransport (2:1), encoded by SLC26A6 or SLC26A6 or SLC26A6.
- 2 Chloride [extracellular space] + Bicarbonate [cytosol] → 2 Chloride [cytosol] + Bicarbonate [extracellular space]. Chloride transport via bicarbonate countertransport (2:1), encoded by SLC26A6 or SLC26A6 or SLC26A6.
- 2 Bicarbonate [extracellular space] + Sodium [extracellular space] ⇌ 2 Bicarbonate [cytosol] + Sodium [cytosol]. Bicarbonate transport (Na/HCO3 1:2 cotransport), encoded by SLC4A5 or SLC4A5 or SLC4A5 or SLC4A4 or SLC4A5.
- 3 Bicarbonate [extracellular space] + Sodium [extracellular space] ⇌ 3 Bicarbonate [cytosol] + Sodium [cytosol]. Bicarbonate transport (Na/HCO3 1:3 cotransport), encoded by SLC4A4 or SLC4A5 or SLC4A5 or SLC4A5 or SLC4A5.
- Bilirubin beta-diglucuronide [extracellular space] + Bicarbonate [cytosol] ⇌ Bilirubin beta-diglucuronide [cytosol] + Bicarbonate [extracellular space]. Bilirubin beta-diglucuronide transport via bicarbonate countertransport, encoded by SLCO1B1.
- ATP [cytosol] + Bilirubin beta-diglucuronide [cytosol] + H2O [cytosol] ⇌ ADP [cytosol] + Bilirubin beta-diglucuronide [extracellular space] + H+ [cytosol] + Phosphate [cytosol]. Bilirubin beta-diglucuronide transport MDR, encoded by ABCC1.
- Bilirubin monoglucuronide [extracellular space] + Bicarbonate [cytosol] ⇌ Bilirubin monoglucuronide [cytosol] + Bicarbonate [extracellular space]. Bilirubin monoglucuronide transport via bicarbonate countertransport, encoded by SLCO1B1 or SLCO1B3.
- ATP [cytosol] + Bilirubin monoglucuronide [cytosol] + H2O [cytosol] ⇌ ADP [cytosol] + Bilirubin monoglucuronide [extracellular space] + H+ [cytosol] + Phosphate [cytosol]. Bilirubin monoglucuronide transport MDR, encoded by ABCC1.
- Cholate c [extracellular space] + Bicarbonate [cytosol] ⇌ Cholate c [cytosol] + Bicarbonate [extracellular space]. Cholate transport via bicarbonate countertransport, encoded by SLCO1B1 or SLCO1A2.
- ATP [cytosol] + Cholate c [cytosol] + H2O [cytosol] → ADP [cytosol] + Cholate c [extracellular space] + H+ [cytosol] + Phosphate [cytosol]. ABC bile acid transporter, encoded by ABCB11 or ABCC3 or ABCC3 or ABCC3.
- Cholate c [extracellular space] + 2 Sodium [extracellular space] → Cholate c [cytosol] + 2 Sodium [cytosol]. Cholate transport via sodium cotransport, encoded by SLC10A1 or SLC10A2.
- Bilirubin cytosol [extracellular space] + Bicarbonate [cytosol] ⇌ Bilirubin cytosol [cytosol] + Bicarbonate [extracellular space]. Bilirubin transport via bicarbonate countertransport, encoded by SLCO1B1.
- Dehydroepiandrosterone sulfate [extracellular space] + Bicarbonate [cytosol] ⇌ Dehydroepiandrosterone sulfate [cytosol] + Bicarbonate [extracellular space]. Dehydroepiandrosterone sulfate transport via bicarbonate countertransport, encoded by SLCO1B3 or SLCO2B1 or SLCO1B1 or SLCO1A2.
- Dehydroepiandrosterone sulfate [endoplasmic reticulum] ⇌ Dehydroepiandrosterone sulfate [cytosol]. Dheas intracellular transport, no gene assigned.
- 17beta-estradiol 3-glucosiduronic acid [extracellular space] + Bicarbonate [cytosol] ⇌ 17beta-estradiol 3-glucosiduronic acid [cytosol] + Bicarbonate [extracellular space]. Estradiol glucuronide transport via bicarbonate countertransport, encoded by SLCO4A1 or SLCO1B1 or SLCO1B3 or SLCO1C1 or SLCO1A2.
- ATP [cytosol] + 17beta-estradiol 3-glucosiduronic acid [cytosol] + H2O [cytosol] → ADP [cytosol] + 17beta-estradiol 3-glucosiduronic acid [extracellular space] + H+ [cytosol] + Phosphate [cytosol]. 17-beta-D-glucuronide transport (ATP-dependent), encoded by ABCC4.
- Estrone 3-sulfate [extracellular space] + Bicarbonate [cytosol] ⇌ Estrone 3-sulfate [cytosol] + Bicarbonate [extracellular space]. Estrone 3-sulfate transport via bicarbonate countertransport, encoded by SLCO1B3 or SLCO1C1 or SLCO2B1 or SLCO1A2 or SLCO1B1 or SLCO3A1 or SLCO4A1.
- Glycocholate [extracellular space] + Bicarbonate [cytosol] ⇌ Glycocholate [cytosol] + Bicarbonate [extracellular space]. Glycocholate transport via bicarbonate countertransport, encoded by SLCO1B3 or SLCO1B1 or SLCO1A2.
- ATP [cytosol] + Glycocholate [cytosol] + H2O [cytosol] → ADP [cytosol] + Glycocholate [extracellular space] + H+ [cytosol] + Phosphate [cytosol]. ABC bile acid transporter, encoded by ABCB11 or ABCC3 or ABCC3 or ABCC3.
- Glycocholate [extracellular space] + 2 Sodium [extracellular space] → Glycocholate [cytosol] + 2 Sodium [cytosol]. Glycocholate transport via sodium cotransport, encoded by SLC10A2 or SLC10A1.
- Glycocholate [extracellular space] ⇌ Glycocholate [cytosol]. Bile acid intracellular transport, no gene assigned.
- Bicarbonate [extracellular space] + Sodium [extracellular space] ⇌ Bicarbonate [cytosol] + Sodium [cytosol]. Bicarbonate transport (Na/HCO3 cotransport), encoded by SLC4A7.
- Chloride [extracellular space] + 2 Bicarbonate [cytosol] → Chloride [cytosol] + 2 Bicarbonate [extracellular space]. Chloride transport via bicarbonate countertransport, encoded by SLC26A8 or SLC26A7 or SLC26A9 or SLC26A8 or SLC26A4 or SLC26A7 or SLC26A3 or SLC26A9 or SLC26A2.
- Bicarbonate [cytosol] + Leukotriene C4 ER [extracellular space] ⇌ Bicarbonate [extracellular space] + Leukotriene C4 ER [cytosol]. Leukotriene C4 transport via bicarbonate countertransport, encoded by SLCO1B1 or SLCO1B3.
- Bicarbonate [cytosol] + Prostaglandin D2 [extracellular space] ⇌ Bicarbonate [extracellular space] + Prostaglandin D2 [cytosol]. Prostaglandin transport via bicarbonate countertransport, encoded by SLCO2A1.
- Bicarbonate [cytosol] + Prostaglandin E1 [extracellular space] ⇌ Bicarbonate [extracellular space] + Prostaglandin E1 [cytosol]. Prostaglandin transport via bicarbonate countertransport, encoded by SLCO2A1.
- Bicarbonate [cytosol] + Prostaglandin E2 [extracellular space] ⇌ Bicarbonate [extracellular space] + Prostaglandin E2 [cytosol]. Prostaglandin transport via bicarbonate countertransport, encoded by SLCO3A1 or SLCO4A1 or SLCO2A1 or SLCO1A2.
- Bicarbonate [cytosol] + Taurocholic acid [extracellular space] ⇌ Bicarbonate [extracellular space] + Taurocholic acid [cytosol]. Taurocholate transport via bicarbonate countertransport, encoded by SLCO1B1 or SLCO1A2 or SLCO4A1 or SLCO1B3.
- Bicarbonate [cytosol] + L-Thyroxine [extracellular space] ⇌ Bicarbonate [extracellular space] + L-Thyroxine [cytosol]. T4 transport via bicarbonate countertransport, encoded by SLCO1B1 or SLCO1C1 or SLCO4A1 or SLCO1A2.
- Bicarbonate [cytosol] + Triiodothyronine [extracellular space] ⇌ Bicarbonate [extracellular space] + Triiodothyronine [cytosol]. T3 transport via bicarbonate countertransport, encoded by SLCO1B1 or SLCO4A1 or SLCO1A2 or SLCO1B3 or SLCO1C1.
- Triiodothyronine [extracellular space] ⇌ Triiodothyronine [cytosol]. T3 transport via facilitated diffusion, encoded by SLC16A2.
- L-Thyroxine [extracellular space] ⇌ L-Thyroxine [cytosol]. T4 transport via facilitated diffusion, encoded by SLC16A2.
- ATP [cytosol] + H2O [cytosol] + Taurocholic acid [cytosol] → ADP [cytosol] + H+ [cytosol] + Phosphate [cytosol] + Taurocholic acid [extracellular space]. ABC bile acid transporter, encoded by ABCC3 or ABCC3 or ABCC3 or ABCB11.
- 2 Sodium [extracellular space] + Taurocholic acid [extracellular space] → 2 Sodium [cytosol] + Taurocholic acid [cytosol]. Taurocholate transport via sodium cotransport, encoded by SLC10A2 or SLC10A1.
- Taurocholic acid [extracellular space] ⇌ Taurocholic acid [cytosol]. Bile acid intracellular transport, no gene assigned.
- Prostaglandin E2 [extracellular space] ⇌ Prostaglandin E2 [cytosol]. Prostaglandin uniport, encoded by SLC22A2 or SLC22A1 or SLC22A2.
- ATP [cytosol] + H2O [cytosol] + Prostaglandin E2 [cytosol] → ADP [cytosol] + H+ [cytosol] + Phosphate [cytosol] + Prostaglandin E2 [extracellular space]. Prostaglandine E2 transport (ATP-dependent), encoded by ABCC4.
- ATP [cytosol] + H2O [cytosol] + Prostaglandin E1 [cytosol] → ADP [cytosol] + H+ [cytosol] + Phosphate [cytosol] + Prostaglandin E1 [extracellular space]. Prostaglandine E1 transport (ATP-dependent), encoded by ABCC4.
- 2 Bicarbonate [cytosol] + Oxalate [extracellular space] → 2 Bicarbonate [extracellular space] + Oxalate [cytosol]. Oxalate transport via bicarbonate countertransport, encoded by SLC26A1 or SLC26A1 or SLC26A3 or SLC26A2 or SLC26A1.
- 2 Chloride [extracellular space] + Oxalate [cytosol] → 2 Chloride [cytosol] + Oxalate [extracellular space]. Chloride transport via oxalate countertransport (2:1), encoded by SLC26A6 or SLC26A6 or SLC26A6.
- Oxalate [cytosol] + 2 Sulfate [extracellular space] → Oxalate [extracellular space] + 2 Sulfate [cytosol]. Sulfate transport via oxalate countertransport (2:1), encoded by SLC26A6 or SLC26A6 or SLC26A6.
- 2 Sodium [extracellular space] + Sulfate [extracellular space] ⇌ 2 Sodium [cytosol] + Sulfate [cytosol]. Sulfate transport via sodium symport, encoded by SLC13A4.
- 3 Sodium [extracellular space] + Sulfate [extracellular space] ⇌ 3 Sodium [cytosol] + Sulfate [cytosol]. Sulfate transport via sodium symport, encoded by SLC13A1.
- 2 Bicarbonate [cytosol] + Sulfate [extracellular space] → 2 Bicarbonate [extracellular space] + Sulfate [cytosol]. Sulfate transport via bicarbonate countertransport, encoded by SLC26A8 or SLC26A1 or SLC26A1 or SLC26A1 or SLC26A9 or SLC26A2 or SLC26A7 or SLC26A8 or SLC26A9 or SLC26A3 or SLC26A7 or SLC26A11.
- Chloride [extracellular space] + 2 I c [cytosol] → Chloride [cytosol] + 2 I c [extracellular space]. Chloride transport via iodide countertransport, encoded by SLC26A4.
- I c [extracellular space] ⇌ I c [cytosol]. Iodide uniport, encoded by SLC5A8.
- I c [extracellular space] + 2 Sodium [extracellular space] ⇌ I c [cytosol] + 2 Sodium [cytosol]. Na+ / iodide cotransport, encoded by SLC5A5.
- 2 Chloride [extracellular space] + Hydroxide ion [cytosol] → 2 Chloride [cytosol] + Hydroxide ion [extracellular space]. Chloride transport via hydroxide countertransport (2:1), encoded by SLC26A6 or SLC26A6 or SLC26A6.
- 5-Formyltetrahydrofolate [extracellular space] + Hydroxide ion [cytosol] ⇌ 5-Formyltetrahydrofolate [cytosol] + Hydroxide ion [extracellular space]. 5-formyltetrahydrofolate transport via anion exchange, encoded by SLC19A1 or SLC19A1.
- 5-Methyltetrahydrofolate [extracellular space] + Hydroxide ion [cytosol] ⇌ 5-Methyltetrahydrofolate [cytosol] + Hydroxide ion [extracellular space]. 5-methyltetrahydrofolate transport via anion exchange, encoded by SLC19A1 or SLC19A1.
- 5-Methyltetrahydrofolate [extracellular space] ⇌ 5-Methyltetrahydrofolate [cytosol]. 5-Methyltetrahydrofolate transport via receptor binding and protolysis, encoded by FOLR1 or FOLR1 or FOLR1 or FOLR1 or FOLR3 or FOLR1 or 2351_AT1 or FOLR1.
- Folate [extracellular space] + Hydroxide ion [cytosol] ⇌ Folate [cytosol] + Hydroxide ion [extracellular space]. Folate transport via anion exchange, encoded by SLC19A1 or SLC19A1.
- 3 Hydroxide ion [extracellular space] + Thiamin triphosphate [cytosol] → 3 Hydroxide ion [cytosol] + Thiamin triphosphate [extracellular space]. Thiamine triphosphate transport in via anion antiport, encoded by SLC19A1 or SLC19A1.
- Hydroxide ion [cytosol] + 5,6,7,8-Tetrahydrofolate [extracellular space] ⇌ Hydroxide ion [extracellular space] + 5,6,7,8-Tetrahydrofolate [cytosol]. Tetrahydrofolate transport via anion exchange, encoded by SLC19A1 or SLC19A1.
- Hydroxide ion [cytosol] + Thiamin monophosphate [extracellular space] ⇌ Hydroxide ion [extracellular space] + Thiamin monophosphate [cytosol]. Thiamine monophosphate transport in via anion antiport, encoded by SLC19A1 or SLC19A1.
- Chloride [extracellular space] + Sodium [extracellular space] → Chloride [cytosol] + Sodium [cytosol]. Na+-Cl- cotransport, encoded by SLC12A3.
- D-Aspartate [extracellular space] + H+ [extracellular space] + Potassium [cytosol] + 3 Sodium [extracellular space] → D-Aspartate [cytosol] + H+ [cytosol] + Potassium [extracellular space] + 3 Sodium [cytosol]. D-aspartate transport via Na, H symport and K antiport, encoded by SLC1A3 or SLC1A7 or SLC1A6 or SLC1A2 or SLC1A1.
- ATP [cytosol] + H2O [cytosol] + Potassium [extracellular space] → ADP [cytosol] + H+ [extracellular space] + Potassium [cytosol] + Phosphate [cytosol]. H+/K+ gastric/non-gastric P-ATPase and ABC ATPase (EC 3.6.3.10, 3.6.3.12), encoded by ATP4A and ATP4B.
- L-Aspartate [extracellular space] + H+ [extracellular space] + Potassium [cytosol] + 3 Sodium [extracellular space] → L-Aspartate [cytosol] + H+ [cytosol] + Potassium [extracellular space] + 3 Sodium [cytosol]. L-aspartate transport via Na, H symport and K antiport, encoded by SLC1A1 or SLC1A2 or SLC1A3 or SLC1A6 or SLC1A7.
- Calcium [extracellular space] + Potassium [extracellular space] + 4 Sodium [cytosol] ⇌ Calcium [cytosol] + Potassium [cytosol] + 4 Sodium [extracellular space]. Na+/Ca2+-K+ exchange, encoded by SLC24A4 or SLC24A3 or SLC24A4 or SLC24A4 or SLC24A1 or SLC24A2.
- Calcium [cytosol] + 3 Sodium [extracellular space] ⇌ Calcium [extracellular space] + 3 Sodium [cytosol]. Calcium / sodium antiporter (1:3), reversible, encoded by SLC8A3 or SLC8A3 or SLC8A3 or SLC8A3 or SLC8A3 or SLC8A2 or SLC8A3 or SLC8A1.
- Calcium [extracellular space] + 4 Sodium [cytosol] + Ammonium [extracellular space] ⇌ Calcium [cytosol] + 4 Sodium [extracellular space] + Ammonium [cytosol]. Na+/Ca2+-NH4+ exchange, encoded by SLC24A2 or SLC24A1.
- ATP [cytosol] + 2 Calcium [cytosol] + H2O [cytosol] → ADP [cytosol] + 2 Calcium [extracellular space] + H+ [extracellular space] + Phosphate [cytosol]. CAATPS, encoded by ATP2B1 or ATP2B3 or ATP2B4 or ATP2B2.
- L-Glutamate [extracellular space] + H+ [extracellular space] + Potassium [cytosol] + 3 Sodium [extracellular space] → L-Glutamate [cytosol] + H+ [cytosol] + Potassium [extracellular space] + 3 Sodium [cytosol]. Glutamate transport via Na, H symport and K antiport, encoded by SLC1A2 or SLC1A1 or SLC1A6 or SLC1A7 or SLC1A3.
- L Cystine [extracellular space] + L-Glutamate [cytosol] → L Cystine [cytosol] + L-Glutamate [extracellular space]. L-cystine/L-glutamate exchanger, encoded by SLC7A11 and SLC3A2.